Automatic matches of the figure's words to Homo sapiens gene names (unchecked): PAM, LRIT1, SHCBP1, LOX, ARHGAP31, TBX1, PHLDA2, TMEM37, ZNF346

Caption: Jasmonic acid (JA) and Salicylic acid (SA) biosynthesis and signaling pathway systemically induced in response to biochar and pathogen at 72 hpi. (A) Plant induction of JA biosynthesis and signaling pathway. Transcripts marked with red and green arrow are significantly up- and downregulated, respectively; (B) Expression heatmap of transcripts related to JA biosynthesis and signaling in biochar amended and non-amended treatments at 72 hpi. Z-scores represent rescaled transcripts per kilobase per million (TPM) values; (C) Plant induction of SA biosynthesis and signaling pathway; (D) Expression heatmap of transcripts related to SA biosynthesis and signaling in biochar amended and non-amended treatments at 72 hpi. Abbreviations, transcripts identification, expression profile and FDR values are described in Supplementary Table .
Paper: Molecular insights into biochar-mediated plant growth promotion and systemic resistance in tomato against Fusarium crown and root rot disease. Amit K. Jaiswal, et al. Sci Rep. 2020;10:13934. PMC7434890, F6
Pathway figure: Jasmonic acid (JA) and Salicylic acid (SA) biosynthesis and signaling pathway systemically induced in response to biochar and pathogen at 72 hpi
